A mathematical model of fatigue in skeletal muscle force contraction (CellML model)

Publication: PMID 18080210

This cellML model is known to run in OpenCell, JSIM and COR to recreate the published results. The units have been checked in COR and they are consistent in as much as they are known to be equivalent. This particular version of the CellML model represents fast twitch muscle.
Abstract: The ability for muscle to repeatedly generate force is limited by fatigue. The cellular mechanisms behind muscle fatigue are complex and potentially include breakdown at many points along the excitation
The original paper reference is cited below:
A mathematical model of fatigue in skeletal muscle force contraction, Paul R. Shorten, Paul OJournal of Muscle Research and Cell Motility, 28, 293-313. PubMed ID: 18080210

Component wal_environment
  values: C_m = 1 microF per cm2, gam = 4.8, R_a = 150 ohm cm2, tsi = 1e-06 centi metre, tsi2 = 0.0025 centi metre, tsi3 = 0.0005 centi metre, FF = 96485 C per mol, tau_K = 350 millisecond, tau_Na = 350 millisecond, f_T = 0.0032, tau_K2 = 21875 millisecond, tau_K3 = 21875 millisecond, tau_Na2 = 21875 millisecond, I_K_rest = 1.02 microA per cm2, I_Na_rest = -1.29 microA per cm2, alpha_h_bar = 0.0081 per millisecond, alpha_m_bar = 0.288 per millisecond per millivolt, alpha_n_bar = 0.0131 per millisecond per millivolt, beta_h_bar = 4.38 per millisecond, beta_m_bar = 1.38 per millisecond, beta_n_bar = 0.067 per millisecond, V_m = -46 millivolt, V_n = -40 millivolt, V_h = -45 millivolt, V_a = 70 millivolt, V_S_inf = -78 millivolt, V_h_K_inf = -40 millivolt, A_a = 150 millivolt, A_S_inf = 5.8 millivolt, A_h_K_inf = 7.5 millivolt, K_alpha_h = 14.7 millivolt, K_beta_h = 9 millivolt, K_alpha_m = 10 millivolt, K_alpha_n = 7 millivolt, K_beta_m = 18 millivolt, K_beta_n = 40 millivolt, RR = 8314.41 milliJ per degreeK per mol, TT = 293 degreeK, g_Cl_bar = 19.65 milliS per cm2, g_K_bar = 64.8 milliS per cm2, g_Na_bar = 804 milliS per cm2, G_K = 11.1 milliS per cm2, del = 0.4, K_K = 950 milliM2, K_S = 1 milliM2, K_m_K = 1 milliM, K_m_Na = 13 milliM, S_i = 10 milliM, J_NaK_bar = 0.00175 micro mol per cm2 per second, V_tau = 90 millivolt, vS = -79.0006 millivolt, vT = -79.0006 millivolt, K_t = 10.5759 milliM, K_i = 150.69 milliM, K_e = 6.87573 milliM, K_b = 6.87573 milliM, Na_i = 9.75389 milliM, Na_t = 142.892 milliM, Na_e = 147.572 milliM, eta_Cl = 0.1, eta_IR = 1, eta_DR = 0.45, eta_Na = 0.1, eta_NaK = 0.1, stim_start = 0 millisecond, stim_end = 100000 millisecond, stim_period = 10 millisecond, stim_duration = 0.5 millisecond, stim_amplitude = 750 microA per cm2
  I_T = 1000 / 1 * (vS - vT) / R_a
  d(vS)/dtime = (-(I_ionic_s + I_T)) / C_m
  d(vT)/dtime = (-(I_ionic_t - I_T / gam)) / C_m
  I_ionic_s = I_Cl + I_IR + I_DR + I_Na + I_NaK + I_Ca + I_bCa + I_NaCa + I_pCa + -I_HH
  I_ionic_t = I_Cl_t + I_IR_t + I_DR_t + I_Na_t + I_NaK_t + I_Ca_t + I_bCa_t + I_NaCa_t + I_pCa_t
  d(K_i)/dtime = 1 * ((-f_T) * (I_IR_t + I_DR_t + I_K_rest + (-2) * I_NaK_t) / (1000 / 1 * FF * tsi) - (I_IR + I_DR + I_K_rest + (-2) * I_NaK) / (1000 / 1 * FF * tsi2))
  d(K_t)/dtime = 1 * ((I_IR_t + I_DR_t + I_K_rest + (-2) * I_NaK_t) / (1000 / 1 * FF * tsi) - (K_t - K_e) / tau_K)
  d(K_e)/dtime = 1 * ((I_IR + I_DR + I_K_rest + (-2) * I_NaK) / (1000 / 1 * FF * tsi3) + (K_t - K_e) / tau_K2 + (K_b - K_e) / tau_K3)
  d(Na_i)/dtime = (-f_T) * (I_Na_t + I_Na_rest + 3 * I_NaK_t) / (1000 / 1 * FF * tsi) - (I_Na + I_Na_rest + 3 * I_NaK) / (1000 / 1 * FF * tsi2)
  d(Na_t)/dtime = (I_Na_t + I_Na_rest + 3 * I_NaK_t) / (1000 / 1 * FF * tsi) - (Na_t - Na_e) / tau_Na
  d(Na_e)/dtime = (I_Na + I_Na_rest + 3 * I_NaK) / (1000 / 1 * FF * tsi3) + (Na_t - Na_e) / tau_Na2
  E_K = RR * TT / FF * ln(K_e / K_i)
  E_K_t = RR * TT / FF * ln(K_t / K_i)
  Cl_i = 156.5 / (5 + exp((-FF) * E_K / (RR * TT)))
  Cl_o = 156.5 - 5 * Cl_i
  Cl_i_t = 156.5 / (5 + exp((-FF) * E_K_t / (RR * TT)))
  Cl_o_t = 156.5 - 5 * Cl_i_t
  J_K = vS * (K_i - K_e * exp((-1) * FF * vS / (RR * TT))) / (1 - exp((-1) * FF * vS / (RR * TT)))
  J_K_t = vT * (K_i - K_t * exp((-1) * FF * vT / (RR * TT))) / (1 - exp((-1) * FF * vT / (RR * TT)))
  I_HH = {stim_amplitude if time >= stim_start and time <= stim_end and time - stim_start - floor((time - stim_start) / stim_period) * stim_period <= stim_duration; otherwise 0}
Component sarco_Cl_channel
  a = 1 / (1 + exp((vS - V_a) / A_a))
  J_Cl = vS * (Cl_i - Cl_o * exp(FF * vS / (RR * TT))) / (1 - exp(FF * vS / (RR * TT)))
  g_Cl = g_Cl_bar * a^4
  I_Cl = g_Cl * J_Cl / 45
Component sarco_IR_channel
  K_R = K_e * exp((-del) * E_K * FF / (RR * TT))
  g_IR_bar = G_K * K_R^2 / (K_K + K_R^2)
  y = 1 - (1 + K_S * (1 + K_R^2 / K_K) / (S_i^2 * exp(2 * (1 - del) * vS * FF / (RR * TT))))^(-1)
  g_IR = g_IR_bar * y
  Piecewise_Val = {1 if J_K > 0; otherwise 0}
  I_IR = g_IR * Piecewise_Val * J_K / 50
Component sarco_DR_channel
  values: n = 0.0108657, h_K = 0.993341
  alpha_n = alpha_n_bar * (vS - V_n) / (1 - exp((-(vS - V_n)) / K_alpha_n))
  beta_n = beta_n_bar * exp((-(vS - V_n)) / K_beta_n)
  h_K_inf = 1 / (1 + exp((vS - V_h_K_inf) / A_h_K_inf))
  tau_h_K = 1000 * exp((-(vS + 40)) / 25.75)
  d(n)/dtime = alpha_n * (1 - n) - beta_n * n
  d(h_K)/dtime = (h_K_inf - h_K) / tau_h_K
  g_DR = g_K_bar * n^4 * h_K
  I_DR = g_DR * J_K / 50
Component sarco_Na_channel
  values: m = 0.0404575, h = 0.455242, S = 0.540748
  alpha_h = alpha_h_bar * exp((-(vS - V_h)) / K_alpha_h)
  beta_h = beta_h_bar / (1 + exp((-(vS - V_h)) / K_beta_h))
  alpha_m = alpha_m_bar * (vS - V_m) / (1 - exp((-(vS - V_m)) / K_alpha_m))
  beta_m = beta_m_bar * exp((-(vS - V_m)) / K_beta_m)
  S_inf = 1 / (1 + exp((vS - V_S_inf) / A_S_inf))
  tau_S = 8571 / (0.2 + 5.65 * ((vS + V_tau) / 100)^2)
  J_Na = vS * (Na_i - Na_e * exp((-1) * FF * vS / (RR * TT))) / (1 - exp((-1) * FF * vS / (RR * TT)))
  d(m)/dtime = alpha_m * (1 - m) - beta_m * m
  d(h)/dtime = alpha_h * (1 - h) - beta_h * h
  d(S)/dtime = (S_inf - S) / tau_S
  g_Na = g_Na_bar * m^3 * h * S
  I_Na = g_Na * J_Na / 75
Component sarco_NaK_channel
  sig = 1 / 7 * (exp(Na_e / 67.3) - 1)
  f1 = (1 + 0.12 * exp((-0.1) * vS * FF / (RR * TT)) + 0.04 * sig * exp((-vS) * FF / (RR * TT)))^(-1)
  I_NaK_bar = FF * J_NaK_bar / ((1 + K_m_K / K_e)^2 * (1 + K_m_Na / Na_i)^3)
  I_NaK = I_NaK_bar * f1
Component sarco_Ca_channel
  values: g_Ca0 = 0.05 milliS per cm2, E_Ca = 50 millivolt, d = 0.00804834, S = 70 millivolt
  d_infinity = 1 / (1 + exp((-24.6 - vS) / 11.3))
  tau_d = 80 * 1 / cosh((-0.031) * (vS + 37.1))
  alpha_d = d_infinity / tau_d
  beta_d = (1 - d_infinity) / tau_d
  d(d)/dtime = alpha_d * (1 - d) - beta_d * d
  f_inf = 1 / (1 + exp((vS + S) / 7))
  g_Ca = 1.25 * g_Ca0 * vS * 1 / (exp(0.117 * vS) - 1)
  I_Ca = g_Ca * d^2 * f_inf * (vS - E_Ca)
Component sarco_Ca_background
  values: g_bca = 0 milliS per cm2
  I_bCa = g_bca * (vS - E_Ca)
Component sarco_Na_Ca_exchanger
  values: k_NaCa = 1e-05 microA per cm2, n_NaCa = 3, d_NaCa = 0, gamma = 0.2, Ca_o = 2 milliM
  I_NaCa = k_NaCa * (exp(gamma * (n_NaCa - 2) * vS * FF / (RR * TT)) * Na_i^n_NaCa * Ca_o - exp((gamma - 1) * (n_NaCa - 2) * vS * FF / (RR * TT)) * Na_e^n_NaCa * Ca_2 / 1000) / ((1 + d_NaCa * (Ca_2 / 1000 * Na_e^n_NaCa + Ca_o * Na_i^n_NaCa)) * (1 + Ca_2 / (1000 * 0.0069)))
Component sarco_Ca_pump
  values: i_CaP_max = 0.009509 microA per cm2, k_CaP = 0.0002 milliM
  I_pCa = i_CaP_max * Ca_2 / 1000 / (Ca_2 / 1000 + k_CaP)
Component t_Cl_channel
  a_t = 1 / (1 + exp((vT - V_a) / A_a))
  J_Cl_t = vT * (Cl_i_t - Cl_o_t * exp(FF * vT / (RR * TT))) / (1 - exp(FF * vT / (RR * TT)))
  g_Cl_t = g_Cl_bar * a_t^4
  I_Cl_t = 0 * eta_Cl * g_Cl_t * J_Cl_t / 45
Component t_IR_channel
  K_R_t = K_t * exp((-del) * E_K_t * FF / (RR * TT))
  g_IR_bar_t = G_K * K_R_t^2 / (K_K + K_R_t^2)
  y_t = 1 - (1 + K_S * (1 + K_R_t^2 / K_K) / (S_i^2 * exp(2 * (1 - del) * vT * FF / (RR * TT))))^(-1)
  g_IR_t = g_IR_bar_t * y_t
  I_IR_t = 0 * eta_IR * g_IR_t * J_K_t / 50
Component t_DR_channel
  values: n_t = 0.0108657, h_K_t = 0.994514
  alpha_n_t = alpha_n_bar * (vT - V_n) / (1 - exp((-(vT - V_n)) / K_alpha_n))
  beta_n_t = beta_n_bar * exp((-(vT - V_n)) / K_beta_n)
  h_K_inf_t = 1 / (1 + exp((vT - V_h_K_inf) / A_h_K_inf))
  tau_h_K_t = 1 * exp((-(vT + 40)) / 25.75)
  d(n_t)/dtime = alpha_n_t * (1 - n_t) - beta_n_t * n_t
  d(h_K_t)/dtime = (h_K_inf_t - h_K_t) / tau_h_K_t
  g_DR_t = g_K_bar * n_t^4 * h_K_t
  I_DR_t = 0 * eta_DR * g_DR_t * J_K_t / 50
Component t_Na_channel
  values: m_t = 0.0404575, h_t = 0.455242, S_t = 0.541026
  alpha_h_t = alpha_h_bar * exp((-(vT - V_h)) / K_alpha_h)
  beta_h_t = beta_h_bar / (1 + exp((-(vT - V_h)) / K_beta_h))
  alpha_m_t = alpha_m_bar * (vT - V_m) / (1 - exp((-(vT - V_m)) / K_alpha_m))
  beta_m_t = beta_m_bar * exp((-(vT - V_m)) / K_beta_m)
  S_inf_t = 1 / (1 + exp((vT - V_S_inf) / A_S_inf))
  tau_S_t = 8571 / (0.2 + 5.65 * ((vT + V_tau) / 100)^2)
  J_Na_t = vT * (Na_i - Na_t * exp((-1) * FF * vT / (RR * TT))) / (1 - exp((-1) * FF * vT / (RR * TT)))
  d(m_t)/dtime = alpha_m_t * (1 - m_t) - beta_m_t * m_t
  d(h_t)/dtime = alpha_h_t * (1 - h_t) - beta_h_t * h_t
  d(S_t)/dtime = (S_inf_t - S_t) / tau_S_t
  g_Na_t = g_Na_bar * m_t^3 * h_t * S_t
  I_Na_t = 0 * eta_Na * g_Na_t * J_Na_t / 75
Component t_NaK_channel
  sig_t = 1 / 7 * (exp(Na_t / 67.3) - 1)
  f1_t = (1 + 0.12 * exp((-0.1) * vT * FF / (RR * TT)) + 0.04 * sig_t * exp((-vT) * FF / (RR * TT)))^(-1)
  I_NaK_bar_t = FF * J_NaK_bar / ((1 + K_m_K / K_t)^2 * (1 + K_m_Na / Na_i)^3)
  I_NaK_t = 0 * eta_NaK * I_NaK_bar_t * f1_t
Component t_Ca_channel
  values: g_Ca0_t = 0.05 milliS per cm2, E_Ca = 50 millivolt, d_t = 0.00804834
  d_t_infinity = 1 / (1 + exp((-24.6 - vT) / 11.3))
  tau_d_t = 80 * 1 / cosh((-0.031) * (vT + 37.1))
  alpha_d_t = d_t_infinity / tau_d_t
  beta_d_t = (1 - d_t_infinity) / tau_d_t
  d(d_t)/dtime = alpha_d_t * (1 - d_t) - beta_d_t * d_t
  g_Ca_t = g_Ca0_t * vT * 1 / (exp(0.117 * vT) - 1)
  I_Ca_t = 0 * g_Ca_t * d_t^2 * (vT - E_Ca)
Component t_Ca_background
  values: g_bca_t = 0.00025 milliS per cm2
  I_bCa_t = 0 * g_bca_t * (vT - E_Ca)
Component t_Na_Ca_exchanger
  values: k_NaCa = 1e-05 microA per cm2, n_NaCa = 3, d_NaCa = 0, gamma = 0.2, Ca_o = 2 milliM
  I_NaCa_t = 0 * k_NaCa * (exp(gamma * (n_NaCa - 2) * vT * FF / (RR * TT)) * Na_i^n_NaCa * Ca_o - exp((gamma - 1) * (n_NaCa - 2) * vT * FF / (RR * TT)) * Na_e^n_NaCa * Ca_1 / 1000) / ((1 + d_NaCa * (Ca_1 / 1000 * Na_e^n_NaCa + Ca_o * Na_i^n_NaCa)) * (1 + Ca_1 / (1000 * 0.0069)))
Component t_Ca_pump
  values: i_CaP_max = 0.009509 microA per cm2, k_CaP = 0.0002 milliM
  I_pCa_t = 0 * i_CaP_max * Ca_1 / 1000 / (Ca_1 / 1000 + k_CaP)
Component sternrios
  values: O_0 = 1.7247e-06, O_1 = 6.50397e-06, O_2 = 9.19759e-06, O_3 = 5.78079e-06, O_4 = 1.36248e-06, k_L = 0.002 per millisecond, k_Lm = 1000 per millisecond, f = 0.2, alpha1 = 0.2 per millisecond, K = 4.5 millivolt, Vbar = -20 millivolt, C_0 = 0.862351, C_1 = 0.130079, C_2 = 0.00735807, C_3 = 0.000184985, C_4 = 1.74398e-06
  k_C = 0.5 * alpha1 * exp((vT - Vbar) / (8 * K))
  k_Cm = 0.5 * alpha1 * exp((Vbar - vT) / (8 * K))
  d(C_0)/dtime = (-k_L) * C_0 + k_Lm * O_0 + (-4) * k_C * C_0 + k_Cm * C_1
  d(O_0)/dtime = k_L * C_0 + (-k_Lm) * O_0 + (-4) * k_C * O_0 / f + f * k_Cm * O_1
  d(C_1)/dtime = 4 * k_C * C_0 + (-k_Cm) * C_1 + (-k_L) * C_1 / f + f * k_Lm * O_1 + (-3) * k_C * C_1 + 2 * k_Cm * C_2
  d(O_1)/dtime = k_L * C_1 / f + (-k_Lm) * f * O_1 + 4 * k_C * O_0 / f + (-f) * k_Cm * O_1 + (-3) * k_C * O_1 / f + 2 * f * k_Cm * O_2
  d(C_2)/dtime = 3 * k_C * C_1 + (-2) * k_Cm * C_2 + (-k_L) * C_2 / f^2 + f^2 * k_Lm * O_2 + (-2) * k_C * C_2 + 3 * k_Cm * C_3
  d(O_2)/dtime = 3 * k_C * O_1 / f + (-2) * f * k_Cm * O_2 + k_L * C_2 / f^2 + (-k_Lm) * f^2 * O_2 + (-2) * k_C * O_2 / f + 3 * f * k_Cm * O_3
  d(C_3)/dtime = 2 * k_C * C_2 + (-3) * k_Cm * C_3 + (-k_L) * C_3 / f^3 + k_Lm * f^3 * O_3 + (-k_C) * C_3 + 4 * k_Cm * C_4
  d(O_3)/dtime = k_L * C_3 / f^3 + (-k_Lm) * f^3 * O_3 + 2 * k_C * O_2 / f + (-3) * k_Cm * f * O_3 + (-k_C) * O_3 / f + 4 * f * k_Cm * O_4
  d(C_4)/dtime = k_C * C_3 + (-4) * k_Cm * C_4 + (-k_L) * C_4 / f^4 + k_Lm * f^4 * O_4
  d(O_4)/dtime = k_C * O_3 / f + (-4) * f * k_Cm * O_4 + k_L * C_4 / f^4 + (-k_Lm) * f^4 * O_4
Component razumova
  values: nu_SR = 4.875 micromolar per millisecond micrometre3, K_SR = 1 micromolar, L_e = 2e-05 micrometre3 per millisecond, tau_R = 0.75 micrometre3 per millisecond, tau_SR_R = 0.75 micrometre3 per millisecond, L_x = 1.1 micrometre, R_R = 0.5 micrometre, SR_fract = 0.05, k_T_on = 0.04425 per micromolar per millisecond, k_T_off = 0.115 per millisecond, T_tot = 140 micromolar, k_P_on = 0.0417 per micromolar per millisecond, k_P_off = 0.0005 per millisecond, P_tot = 1500 micromolar, k_Mg_on = 3.3e-05 per micromolar per millisecond, k_Mg_off = 0.003 per millisecond, k_Cs_on = 4e-06 per micromolar per millisecond, k_Cs_off = 0.005 per millisecond, Cs_tot = 31000 micromolar, k_CATP_on = 0.15 per micromolar per millisecond, k_CATP_off = 30 per millisecond, k_MATP_on = 0.0015 per micromolar per millisecond, k_MATP_off = 0.15 per millisecond, tau_ATP = 0.375 micrometre3 per millisecond, tau_Mg = 1.5 micrometre3 per millisecond, k_0_on = 0 per millisecond, k_0_off = 0.15 per millisecond, k_Ca_on = 0.15 per millisecond, k_Ca_off = 0.05 per millisecond, f_o = 1.5 per millisecond, f_p = 15 per millisecond, h_o = 0.24 per millisecond, h_p = 0.18 per millisecond, g_o = 0.12 per millisecond, b_p = 2.867e-05 per millisecond, k_p = 3.62e-06 micrometre3 per millisecond, A_p = 1 per milliM3 per millisecond, B_p = 0.0001 per milliM2 per millisecond, PP = 6 milliM2, Ca_1 = 0.313818 micromolar, Ca_SR1 = 201.459 micromolar, Ca_2 = 0.0717221 micromolar, Ca_SR2 = 201.889 micromolar, Ca_T_2 = 3.7354 micromolar, Ca_P1 = 1053.78 micromolar, Ca_P2 = 525.832 micromolar, Mg_P1 = 405.955 micromolar, Mg_P2 = 886.273 micromolar, Ca_Cs1 = 4302.68 micromolar, Ca_Cs2 = 4310.58 micromolar, Ca_ATP1 = 0.662944 micromolar, Ca_ATP2 = 0.287943 micromolar, Mg_ATP1 = 7212.85 micromolar, Mg_ATP2 = 7212.86 micromolar, ATP1 = 786.491 micromolar, ATP2 = 786.855 micromolar, Mg1 = 916.676 micromolar, Mg2 = 916.673 micromolar, Ca_CaT2 = 0.0540922 micromolar, D_0 = 0.0161081 micromolar, D_1 = 0.0214551 micromolar, D_2 = 0.0495875 micromolar, A_1 = 0.00492722 micromolar, A_2 = 0.00394178 micromolar, P = 0.0166815 milliM, P_SR = 0.0167117 milliM, P_C_SR = 4.74748e-320 milliM, i2 = 300 micrometre3 per millisecond
  V_o = 0.95 * L_x * pi * R_R^2
  V_1 = 0.01 * V_o
  V_2 = 0.99 * V_o
  V_SR = SR_fract * L_x * pi * R_R^2
  V_SR1 = 0.01 * V_SR
  V_SR2 = 0.99 * V_SR
  T_0 = T_tot + -Ca_T_2 + -Ca_CaT2 + -D_0 + -D_1 + -D_2 + -A_1 + -A_2
  d(Ca_1)/dtime = i2 * (O_0 + O_1 + O_2 + O_3 + O_4) * (Ca_SR1 - Ca_1) / V_1 - nu_SR * Ca_1 / (Ca_1 + K_SR) / V_1 + L_e * (Ca_SR1 - Ca_1) / V_1 + (-tau_R) * (Ca_1 - Ca_2) / V_1 + -(k_P_on * Ca_1 * (P_tot + -Ca_P1 + -Mg_P1) + (-k_P_off) * Ca_P1) + -(k_CATP_on * Ca_1 * ATP1 + (-k_CATP_off) * Ca_ATP1) + (I_Ca_t + I_bCa_t + I_pCa_t + (-2) * I_NaCa_t) / (FF * tsi)
  d(Ca_SR1)/dtime = (-i2) * (O_0 + O_1 + O_2 + O_3 + O_4) * (Ca_SR1 - Ca_1) / V_SR1 + nu_SR * Ca_1 / (Ca_1 + K_SR) / V_SR1 + (-L_e) * (Ca_SR1 - Ca_1) / V_SR1 + (-tau_SR_R) * (Ca_SR1 - Ca_SR2) / V_SR1 + -(k_Cs_on * Ca_SR1 * (Cs_tot - Ca_Cs1) + (-k_Cs_off) * Ca_Cs1)
  d(Ca_2)/dtime = (-nu_SR) * Ca_2 / (Ca_2 + K_SR) / V_2 + L_e * (Ca_SR2 + -Ca_2) / V_2 + tau_R * (Ca_1 - Ca_2) / V_2 + -(k_T_on * Ca_2 * T_0 + (-k_T_off) * Ca_T_2 + k_T_on * Ca_2 * Ca_T_2 + (-k_T_off) * Ca_CaT2 + k_T_on * Ca_2 * D_0 + (-k_T_off) * D_1 + k_T_on * Ca_2 * D_1 + (-k_T_off) * D_2) + -(k_P_on * Ca_2 * (P_tot + -Ca_P2 + -Mg_P2) + (-k_P_off) * Ca_P2) + -(k_CATP_on * Ca_2 * ATP2 + (-k_CATP_off) * Ca_ATP2) + (-f_T) * (I_Ca_t + I_bCa_t + I_pCa_t + (-2) * I_NaCa_t) / (FF * tsi) - (I_Ca + I_bCa + I_pCa + (-2) * I_NaCa) / (FF * tsi2)
  Piecewise_Val_1 = {1 if P_SR * 0.001 / 1 * Ca_SR2 - PP > 0; otherwise 0}
  Piecewise_Val_2 = {1 if PP - P_SR * 0.001 / 1 * Ca_SR2 > 0; otherwise 0}
  d(Ca_SR2)/dtime = nu_SR * Ca_2 / (Ca_2 + K_SR) / V_SR2 + (-L_e) * (Ca_SR2 + -Ca_2) / V_SR2 + tau_SR_R * (Ca_SR1 + -Ca_SR2) / V_SR2 + -(k_Cs_on * Ca_SR2 * (Cs_tot + -Ca_Cs2) + (-k_Cs_off) * Ca_Cs2) - 1000 / 1 * (A_p * (P_SR * 0.001 / 1 * Ca_SR2 - PP) * Piecewise_Val_1 * 0.001 / 1 * P_SR * Ca_SR2 - B_p * P_C_SR * (PP - P_SR * 0.001 / 1 * Ca_SR2) * Piecewise_Val_2)
  d(Ca_T_2)/dtime = k_T_on * Ca_2 * T_0 + (-k_T_off) * Ca_T_2 + (-k_T_on) * Ca_2 * Ca_T_2 + k_T_off * Ca_CaT2 + (-k_0_on) * Ca_T_2 + k_0_off * D_1
  d(Ca_P1)/dtime = k_P_on * Ca_1 * (P_tot + -Ca_P1 + -Mg_P1) + (-k_P_off) * Ca_P1
  d(Ca_P2)/dtime = k_P_on * Ca_2 * (P_tot + -Ca_P2 + -Mg_P2) + (-k_P_off) * Ca_P2
  d(Mg_P1)/dtime = k_Mg_on * (P_tot + -Ca_P1 + -Mg_P1) * Mg1 + (-k_Mg_off) * Mg_P1
  d(Mg_P2)/dtime = k_Mg_on * (P_tot + -Ca_P2 + -Mg_P2) * Mg2 + (-k_Mg_off) * Mg_P2
  d(Ca_Cs1)/dtime = k_Cs_on * Ca_SR1 * (Cs_tot + -Ca_Cs1) + (-k_Cs_off) * Ca_Cs1
  d(Ca_Cs2)/dtime = k_Cs_on * Ca_SR2 * (Cs_tot + -Ca_Cs2) + (-k_Cs_off) * Ca_Cs2
  d(Ca_ATP1)/dtime = k_CATP_on * Ca_1 * ATP1 + (-k_CATP_off) * Ca_ATP1 + (-tau_ATP) * (Ca_ATP1 + -Ca_ATP2) / V_1
  d(Ca_ATP2)/dtime = k_CATP_on * Ca_2 * ATP2 + (-k_CATP_off) * Ca_ATP2 + tau_ATP * (Ca_ATP1 + -Ca_ATP2) / V_2
  d(Mg_ATP1)/dtime = k_MATP_on * Mg1 * ATP1 + (-k_MATP_off) * Mg_ATP1 + (-tau_ATP) * (Mg_ATP1 + -Mg_ATP2) / V_1
  d(Mg_ATP2)/dtime = k_MATP_on * Mg2 * ATP2 + (-k_MATP_off) * Mg_ATP2 + tau_ATP * (Mg_ATP1 + -Mg_ATP2) / V_2
  d(ATP1)/dtime = -(k_CATP_on * Ca_1 * ATP1 + (-k_CATP_off) * Ca_ATP1) + -(k_MATP_on * Mg1 * ATP1 + (-k_MATP_off) * Mg_ATP1) + (-tau_ATP) * (ATP1 + -ATP2) / V_1
  d(ATP2)/dtime = -(k_CATP_on * Ca_2 * ATP2 + (-k_CATP_off) * Ca_ATP2) + -(k_MATP_on * Mg2 * ATP2 + (-k_MATP_off) * Mg_ATP2) + tau_ATP * (ATP1 + -ATP2) / V_2
  d(Mg1)/dtime = -(k_Mg_on * (P_tot + -Ca_P1 + -Mg_P1) * Mg1 + (-k_Mg_off) * Mg_P1) + -(k_MATP_on * Mg1 * ATP1 + (-k_MATP_off) * Mg_ATP1) + (-tau_Mg) * (Mg1 + -Mg2) / V_1
  d(Mg2)/dtime = -(k_Mg_on * (P_tot + -Ca_P2 + -Mg_P2) * Mg2 + (-k_Mg_off) * Mg_P2) + -(k_MATP_on * Mg2 * ATP2 + (-k_MATP_off) * Mg_ATP2) + tau_Mg * (Mg1 + -Mg2) / V_2
  d(Ca_CaT2)/dtime = k_T_on * Ca_2 * Ca_T_2 + (-k_T_off) * Ca_CaT2 + (-k_Ca_on) * Ca_CaT2 + k_Ca_off * D_2
  d(D_0)/dtime = (-k_T_on) * Ca_2 * D_0 + k_T_off * D_1 + k_0_on * T_0 + (-k_0_off) * D_0
  d(D_1)/dtime = k_T_on * Ca_2 * D_0 + (-k_T_off) * D_1 + k_0_on * Ca_T_2 + (-k_0_off) * D_1 + (-k_T_on) * Ca_2 * D_1 + k_T_off * D_2
  d(D_2)/dtime = k_T_on * Ca_2 * D_1 + (-k_T_off) * D_2 + k_Ca_on * Ca_CaT2 + (-k_Ca_off) * D_2 + (-f_o) * D_2 + f_p * A_1 + g_o * A_2
  d(A_1)/dtime = f_o * D_2 + (-f_p) * A_1 + h_p * A_2 + (-h_o) * A_1
  d(A_2)/dtime = (-h_p) * A_2 + h_o * A_1 + (-g_o) * A_2
  d(P)/dtime = 0.001 / 1 * (h_o * A_1 - h_p * A_2) + (-1) * b_p * P + (-1) * k_p * (P - P_SR) / V_2
  d(P_SR)/dtime = k_p * (P - P_SR) / V_SR2 - 1 * (A_p * (P_SR * 0.001 / 1 * Ca_SR2 - PP) * Piecewise_Val_1 * 0.001 / 1 * P_SR * Ca_SR2 - B_p * P_C_SR * (PP - P_SR * 0.001 / 1 * Ca_SR2) * Piecewise_Val_2)
  d(P_C_SR)/dtime = 1 * (A_p * (P_SR * 0.001 / 1 * Ca_SR2 - PP) * Piecewise_Val_1 * 0.001 / 1 * P_SR * Ca_SR2 - B_p * P_C_SR * (PP - P_SR * 0.001 / 1 * Ca_SR2) * Piecewise_Val_2)